MNXR116288: Acyl-homoserine-lactone acylase

Reaction: N-(3-oxohexanoyl)-L-homoserine lactone + H(+) + H2O = 3-oxohexanoic acid + L-homoserine lactone
Mass and charge balanced.
Compounds:
- N-(3-oxohexanoyl)-L-homoserine lactone (MNXM1108352; chebi:63789), C10H15NO4, charge 0, SMILES CCCC(=O)CC(=O)N[C@H]1CCOC1=O
- H(+) (MNXM1; mnx:PROTON), H, charge 1, SMILES [H+]
- H2O (WATER; mnx:WATER), H2O, charge 0, SMILES [H]O[H]
- 3-oxohexanoic acid (MNXM14628; chebi:28422), C6H10O3, charge 0, SMILES CCCC(=O)CC(=O)O
- L-homoserine lactone (MNXM1834; chebi:58633), C4H8NO2, charge 1, SMILES [NH3+][C@H]1CCOC1=O
EC numbers: 3.5.1.97 (acyl-homoserine-lactone acylase)

The same reaction in each source database:
- MetaCyc RXN-10044 (Acyl-homoserine-lactone acylase): VAI-1 + H2O => L-homoserine lactone + 3-oxohexanoate
- ModelSEED rxn20825 (Acyl-homoserine-lactone acylase; RXN-10044.c): H2O + N-(3-Oxohexanoyl)homoserine lactone = 3-Oxohexanoate + 2-Aminobutan-4-olide
- ModelSEED rxn41802 (Acyl-homoserine-lactone acylase): H2O + N-(3-Oxohexanoyl)homoserine lactone = 3-Oxohexanoate + L-Homoserine lactone
